BioModels MODEL1009230000: Munz2009 - Zombie basic SZR

Munz2009 - Zombie basic SZR
This is the basic SZR model for zombie infection.
It is based on a classic mathematical model in epidemiology, the SIR model, which divides the population in three classes (Susceptible, Infectious, and Recovered) to predict the behaviour of an infection over the course of time. Here, the SZR model divides the population into Susceptible, Zombie, and Removed.
This model was originally created by libAntimony v1.4 (using libSBML 3.4.1).
This model is described in the article:
When zombies attack!: Mathematical modelling of an outbreak of zombie infection
P. Munz, I. Hudea, J. Imad and R.J. Smith?
Infectious Disease Modelling Research Progress 2009, chapter 4, pp 133-150. Editors: Jean Michel Tchuenche and C. Chiyaka; Nova Science Publishers, Inc., NY, USA.
Abstract:
Zombies are a popular figure in pop culture/entertainment and they are usually portrayed as being brought about through an outbreak or epidemic. Consequently, we model a zombie attack, using biological assumptions based on popular zombie movies. We introduce a basic model for zombie infection, determine equilibria and their stability, and illustrate the outcome with numerical solutions. We then refine the model to introduce a latent period of zombification, whereby humans are infected, but not infectious, before becoming undead. We then modify the model to include the effects of possible quarantine or a cure. Finally, we examine the impact of regular, impulsive reductions in the number of zombies and derive conditions under which eradication can occur. We show that only quick, aggressive attacks can stave off the doomsday scenario: the collapse of society as zombies overtake us all.

Compartments: environment (size 1)

Species
- Susceptible: symbol S
- Zombie: symbol Z; initial 1
- Removed: symbol R; initial 0

Reactions
1. birth: (nothing) => Susceptible
   rate = p
2. death: Susceptible => Removed
   rate = delta * S
3. infection: Susceptible => Zombie
   rate = beta * S * Z
4. resurrection: Removed => Zombie
   rate = zeta * R
5. destruction: Zombie => Removed
   modifier: Susceptible (raises the rate)
   rate = alpha * S * Z

Rules and equations
- p = S * delta

Parameters
N (starting Population) = 500 individuals(thousands); delta = 0.0001 per day; beta = 0.0095 per day per thousand individuals; zeta = 0.0001 per day; alpha = 0.005 per day per thousand individuals

Initial assignments
- S = N